Glycerophospholipid metabolism in Homo sapiens
Subsystem of Swainston2016 - Reconstruction of human metabolic network (Recon 2.2) (BioModels MODEL1603150001), a genome-scale metabolic model of Homo sapiens. It holds 66 reactions and 71 genes.

1. Acetylcholinesterase, EC 3.1.1.7
   H2O + acetylcholine -> H+ + acetate + choline  (extracellular space)
   Genes: ACHE [HGNC:108]
   Evidence: PMID 11283752, 1517212

2. Choline O-acetyltransferase, EC 2.3.1.6
   acetyl-CoA(4-) + choline <-> acetylcholine + coenzyme A(4-)  (nucleus)
   Genes: CHAT [HGNC:1912]
   Evidence: PMID 10861222

3. choline-phosphate cytidylyltransferase, EC 2.7.7.15
   H+ + CTP(4-) + N-Trimethyl-2-aminoethylphosphonate -> diphosphate(3-) + CMP-N-trimethyl-2-aminoethylphosphonate  (cytoplasm)
   Genes: PCYT1A [HGNC:8754] or PCYT1B [HGNC:8755]

4. Diacylglycerol phosphate kinase (homo sapiens), EC 2.7.1.107
   ATP(4-) + diglyceride <-> ADP(3-) + H+ + phosphatidate(2-)  (cytoplasm)
   Genes: DGKA [HGNC:2849] or DGKB [HGNC:2850] or DGKD [HGNC:2851] or DGKE [HGNC:2852] or DGKG [HGNC:2853] or DGKH [HGNC:2854] or DGKI [HGNC:2855] or DGKQ [HGNC:2856] or DGKZ [HGNC:2857]

5. phosphatidate cytidylyltransferase, EC 2.7.7.41
   H+ + phosphatidate(2-) + CTP(4-) -> diphosphate(3-) + CDP-diacylglycerol(2-)  (cytoplasm)
   Genes: CDS1 [HGNC:1800] or CDS2 [HGNC:1801]
   Note: ER membrane - but on cytosolic surface NJ

6. phosphatidylinositol synthase (Homo sapiens), EC 2.7.8.11
   CDP-diacylglycerol(2-) + myo-inositol <-> H+ + CMP(2-) + 1-phosphatidyl-1D-myo-inositol(1-)  (cytoplasm)
   Genes: CDIPT [HGNC:1769]
   Evidence: PMID 2425833
   Note: NJ - reversibility of enzyme found in lit by NCD

7. phosphatidylinositol 4-kinase, EC 2.7.1.67
   ATP(4-) + 1-phosphatidyl-1D-myo-inositol(1-) -> ADP(3-) + H+ + 1-phosphatidyl-1D-myo-inositol 4-phosphate(3-)  (cytoplasm)
   Genes: PI4K2A [HGNC:30031] or PI4KA [HGNC:8983] or PI4KB [HGNC:8984]
   Evidence: PMID 12324459, 164238, 8662589

8. phosphatidylinositol 4-phosphate 5-kinase, EC 2.7.1.68
   ATP(4-) + 1-phosphatidyl-1D-myo-inositol 4-phosphate(3-) + 4 H+ -> ADP(3-) + 1-phosphatidyl-1D-myo-inositol 4,5-bisphosphate  (cytoplasm)
   Genes: PIKFYVE [HGNC:23785] or PIKFYVE [HGNC:23785] or PIP5K1A [HGNC:8994] or PIP5K1C [HGNC:8996] or PIP5K1B [HGNC:8995] or PIKFYVE [HGNC:23785]
   Evidence: PMID 164238, 7852364, 8841185, 8955136
   Note: Notice that contrary to some standards in texts, KEGG, etc, the Rtotal group accounts for the whole fatty acyl CoA (so the CHO only accounts for the core backbone), manner in which Rtotal was produced accounts for O and H balances. Formation of the Rtotal group (rxn flux)accounted for mass balance for CoA NJ changed EC from 2.7.1.149 (pail5p) to 2.7.1.68 (pail4p) - NCD

9. cardiolipin synthase (homo sapiens)
   CDP-diacylglycerol(2-) + phosphatidylglycerol(1-) + H+ -> CMP(2-) + cardiolipin  (cytoplasm)
   Genes: CRLS1 [HGNC:16148]
   Evidence: PMID 10799718

10. phosphatidyl-CMP: glycerophosphate phosphatidyltransferase, EC 2.7.8.11
   CDP-diacylglycerol(2-) + sn-glycerol 3-phosphate(2-) + 2 H+ -> CMP(2-) + phosphatidylglycerol phosphate  (cytoplasm)
   Genes: PGS1 [HGNC:30029]
   Evidence: PMID 10799718

11. Phosphatidylglycerol phosphate phosphatase (homo sapiens), EC 3.1.3.27
   H2O + phosphatidylglycerol phosphate -> phosphate + phosphatidylglycerol(1-) + 3 H+  (cytoplasm)
   Genes: PTPMT1 [HGNC:26965]
   Evidence: PMID 10799718

12. RE3301, EC 3.1.4.4
   H2O + phosphatidyl-L-serine(1-) <-> H+ + phosphatidate(2-) + L-serine  (cytoplasm)
   Genes: PLD2 [HGNC:9068]
   Evidence: PMID 11182251

13. Phosphatidylserine synthase homo sapiens, EC 2.7.8.8
   L-serine + phosphatidylcholine <-> choline + phosphatidyl-L-serine(1-)  (cytoplasm)
   Genes: PTDSS1 [HGNC:9587]
   Note: phosphatidylcholine as substrate NJ

14. Choline O-acetyltransferase, EC 2.3.1.6
   acetyl-CoA(4-) + choline <-> coenzyme A(4-) + acetylcholine  (cytoplasm)
   Genes: CHAT [HGNC:1912]
   Evidence: PMID 10861222
   Note: rev by uniprot NJ

15. RE3039
   acetyl-CoA(4-) + 1-alkyl-sn-glycerol 3-phosphate(2-) <-> coenzyme A(4-) + 1-alkyl-2-acetyl-sn-glycerol 3-phosphate(2-)  (cytoplasm)

16. RE3045, EC 3.1.3.59
   H2O + 1-alkyl-2-acetyl-sn-glycerol 3-phosphate(2-) <-> phosphate + 1-alkyl-2-acetyl-sn-glycerol  (cytoplasm)
   Evidence: PMID 8786821

17. Choline kinase, EC 2.7.1.32
   ATP(4-) + choline -> ADP(3-) + H+ + choline phosphate(1-)  (cytoplasm)
   Genes: CHKA [HGNC:1937] or CHKB [HGNC:1938]

18. choline phosphate phosphatase, EC 2.7.7.15
   H2O + choline phosphate(1-) -> phosphate + choline  (cytoplasm)
   Genes: PHOSPHO1 [HGNC:16815]
   Evidence: PMID 15175005
   Note: no high energy phosphate compounds found associated w/ rxn NJ

19. RE3378
   H2O + 1-alkyl-sn-glycero-3-phosphocholine <-> choline + 1-alkyl-sn-glycerol 3-phosphate(2-) + H+  (cytoplasm)

20. choline phosphate cytididyltransferase, EC 2.7.7.15
   H+ + CTP(4-) + choline phosphate(1-) -> diphosphate(3-) + CDP-choline  (cytoplasm)
   Genes: PCYT1A [HGNC:8754] or PCYT1B [HGNC:8755]

21. alkyl acylglycerol phosphocholine transferase
   1-alkyl-2-acyl-sn-glycerol + CDP-choline -> H+ + 2-acyl-1-alkyl-sn-glycero-3-phosphocholine + CMP(2-)  (cytoplasm)

22. phospholipase A2
   H2O + 2-acyl-1-alkyl-sn-glycero-3-phosphocholine -> H+ + fatty acid anion + 1-alkyl-sn-glycero-3-phosphocholine  (cytoplasm)
   Note: paf synthesis pathway NJ

23. alkyl glycerol phosphocholine acetyl transferase
   acetyl-CoA(4-) + 1-alkyl-sn-glycero-3-phosphocholine -> coenzyme A(4-) + 2-acetyl-1-alkyl-sn-glycero-3-phosphocholine  (cytoplasm)

24. Platelet-activating factor acetylhydrolase, EC 3.1.1.47
   H2O + 2-acetyl-1-alkyl-sn-glycero-3-phosphocholine -> H+ + acetate + 1-alkyl-sn-glycero-3-phosphocholine  (cytoplasm)
   Genes: (PAFAH1B1 [HGNC:8574] and PAFAH1B2 [HGNC:8575] and PAFAH1B3 [HGNC:8576]) or (PAFAH1B2 [HGNC:8575] and PAFAH1B3 [HGNC:8576]) or PAFAH2 [HGNC:8579]
   Evidence: PMID 7669037, 8028668, 8955149

25. choline phosphotransferase
   CDP-choline + diglyceride -> H+ + CMP(2-) + phosphatidylcholine  (cytoplasm)
   Genes: CHPT1 [HGNC:17852] or CEPT1 [HGNC:24289]

26. choline phosphatase, EC 3.1.4.4
   H2O + phosphatidylcholine -> H+ + phosphatidate(2-) + choline  (cytoplasm)
   Genes: PLD1 [HGNC:9067] or PLD2 [HGNC:9068]
   Evidence: PMID 9395408, 9582313

27. phospholipase A2, EC 3.1.1.4
   H2O + phosphatidylcholine -> H+ + fatty acid anion + 1-lysophosphatidylcholine  (cytoplasm)
   Genes: PLA2G3 [HGNC:17934] or PLA2G12A [HGNC:18554] or PLA2G4E [HGNC:24791] or PLA2G2F [HGNC:30040] or PLA2G2A [HGNC:9031] or PLA2G4A [HGNC:9035] or PLA2G4B [HGNC:9036] or PLA2G5 [HGNC:9038] or PLA2G6 [HGNC:9039]
   Evidence: PMID 9272153, 9417066
   Note: phosphatidyl choline degradation NJ

28. lysophospholipase
   H2O + 1-lysophosphatidylcholine -> H+ + fatty acid anion + choline alfoscerate  (cytoplasm)
   Genes: LGALS13 [HGNC:15449] or CLC [HGNC:2014] or PLA2G4A [HGNC:9035]
   Evidence: PMID 9430701
   Note: phosphatidyl choline degradation NJ

29. Glycerophosphodiester phosphodiesterase (Glycerophosphocholine), EC 3.1.4.46
   H2O + choline alfoscerate -> H+ + choline + sn-glycerol 3-phosphate(2-)  (cytoplasm)

30. glycerol-3-phosphate dehydrogenase (NAD), EC 1.1.1.94
   NAD(1-) + sn-glycerol 3-phosphate(2-) <-> H+ + NADH(2-) + glycerone phosphate(2-)  (cytoplasm)
   Genes: GPD1 [HGNC:4455]
   Evidence: PMID 11385633, 7772607
   Note: NAD-specific; see also G3PD2

31. alkaline phosphatase, EC 3.1.3.1
   H2O + glycerone phosphate(2-) -> phosphate + glycerone  (cytoplasm)
   Genes: ALPI [HGNC:437] or ALPL [HGNC:438] or ALPP [HGNC:439] or ALPG [HGNC:441]
   Evidence: PMID 3042787
   Note: added for staph (SAB)

32. Phosphatidylserine synthase homo sapiens, EC 2.7.8.8
   L-serine + phosphatidylethanolamine <-> ethanolaminium(1+) + phosphatidyl-L-serine(1-)  (cytoplasm)
   Genes: PTDSS2 [HGNC:15463]
   Note: phosphatidylethanolamine version as substrate NJ

33. Ethanolamine kinase, EC 2.7.1.82
   ATP(4-) + ethanolaminium(1+) -> ADP(3-) + H+ + O-phosphonatoethanaminium(1-)  (cytoplasm)
   Genes: CHKA [HGNC:1937] or ETNK1 [HGNC:24649] or CHKA [HGNC:1937] or ETNK2 [HGNC:25575] or CHKB [HGNC:1938] or CHKB [HGNC:1938]

34. ethanolamine phosphate phosphatase, EC 3.1.3.75
   H2O + O-phosphonatoethanaminium(1-) -> phosphate + ethanolaminium(1+)  (cytoplasm)
   Genes: PHOSPHO1 [HGNC:16815]
   Evidence: PMID 15175005
   Note: no high energy phosphate compounds found associated w/ rxn NJ

35. phosphoethanolamine cytidyltransferase, EC 2.7.7.14
   H+ + CTP(4-) + O-phosphonatoethanaminium(1-) -> diphosphate(3-) + CDP-ethanolamine(1-)  (cytoplasm)
   Genes: PCYT2 [HGNC:8756]

36. alkyl acylglycerol phosphoethanolamine transferase
   1-alkyl-2-acyl-sn-glycerol + CDP-ethanolamine(1-) -> CMP(2-) + 1-alkyl-2-acyl-glycero-3-phosphoethanolamine zwitterion + H+  (cytoplasm)
   Note: see Harper's Biochemistry 'Metabolism of Acylglycerols and Sphingolipids' chapter currently charge imbalanced (+2) - charging of individual molecules consistent w/ known info at pH 7.4 NJ

37. alkyl acyl glycerophosphoethanolamine desaturase
   dioxygen + H+ + NADPH(4-) + 1-alkyl-2-acyl-glycero-3-phosphoethanolamine zwitterion -> 2 H2O + NADP(3-) + 1-alkenyl 2-acylglycerol 3-phosphoethanolamine plasmalogen  (cytoplasm)

38. alkyl glycerol phosphate reductase
   1-alkyl-sn-glycerol 3-phosphate + NADP(3-) -> 1-alkylglycerone 3-phosphate(2-) + NADPH(4-) + 3 H+  (cytoplasm)
   Note: takes place on outer peroxisomal membrane NJ

39. alkyl glycerol phosphate acyltransferase
   1-alkylglycerone 3-phosphate(2-) + NADPH(4-) + fatty acyl-CoA -> 1-alkyl-2-acyl-sn-glycero-3-phosphate(2-) + coenzyme A(4-) + NADP(3-) + 3 H+  (cytoplasm)

40. alkyl glycerol phosphate hydrolase
   H2O + 1-alkyl-2-acyl-sn-glycero-3-phosphate(2-) -> phosphate + 1-alkyl-2-acyl-sn-glycerol  (cytoplasm)

41. Glycerol:NADP+ oxidoreductase Glycerolipid metabolism EC:1.1.1.2 EC:1.1.1.72
   NADP(3-) + glycerol <-> H+ + NADPH(4-) + D-glyceraldehyde  (cytoplasm)
   Genes: AKR1A1 [HGNC:380] or AKR1B1 [HGNC:381]
   Evidence: PMID 11716357, 6753936, 6815419, 8916913, 9693960

42. ethanolamine phosphotransferase, EC 2.7.8.1
   CDP-ethanolamine(1-) + diglyceride -> H+ + CMP(2-) + phosphatidylethanolamine  (cytoplasm)
   Genes: CEPT1 [HGNC:24289]

43. Ethanolamine-phosphate phospho-lyase (deaminating) EC:4.2.3.2
   H2O + O-phosphonatoethanaminium(1-) -> ammonium + phosphate + acetaldehyde  (cytoplasm)
   Genes: ETNPPL [HGNC:14404]
   Evidence: PMID 5498429

44. S-Adenosyl-L-methionine:ethanolamine-phosphate N-methyltransferase Glycerophospholipid metabolism EC:2.1.1.103
   S-adenosyl-L-methionine + O-phosphonatoethanaminium(1-) <-> H+ + S-adenosyl-L-homocysteine + N-methylethanolaminium phosphate(1-)  (cytoplasm)
   Evidence: PMID 2403362

45. Sphinganine-1-phosphate pamlmitaldehyde-lyase Sphingolipid metabolism EC:4.1.2.27
   O-phosphonatoethanaminium(1-) + hexadecanal -> sphinganine 1-phosphate(1-)  (cytoplasm)
   Genes: SGPL1 [HGNC:10817]
   Evidence: PMID 11018465, 2061324, 5432798

46. Diacylglycerol phosphate kinase (homo sapiens), EC 2.7.1.107
   ATP(4-) + diglyceride <-> H+ + ADP(3-) + phosphatidate(2-)  (nucleus)
   Genes: DGKI [HGNC:2855] or DGKZ [HGNC:2857]

47. ethanolamine-phosphate cytidylyltransferase, EC 2.7.7.14
   H+ + CTP(4-) + (2-aminoethyl)phosphonic acid -> diphosphate(3-) + CMP-2-aminoethylphosphonate  (cytoplasm)
   Genes: PCYT2 [HGNC:8756]

48. glycerol kinase, EC 2.7.1.30
   ATP(4-) + glycerol -> ADP(3-) + H+ + sn-glycerol 3-phosphate(2-)  (cytoplasm)
   Genes: GK [HGNC:4289] or GK2 [HGNC:4291]

49. glycerol kinase, EC 2.7.1.30
   ATP(4-) + glycerol -> H+ + ADP(3-) + sn-glycerol 3-phosphate(2-)  (mitochondrion)
   Genes: GK [HGNC:4289] or GK2 [HGNC:4291]
   Evidence: PMID 7987308

50. Platelet-activating factor acetylhydrolase, EC 3.1.1.47
   H2O + 2-acetyl-1-alkyl-sn-glycero-3-phosphocholine -> H+ + acetate + 1-alkyl-sn-glycero-3-phosphocholine  (extracellular space)
   Genes: PLA2G7 [HGNC:9040]
   Evidence: PMID 8675689

51. choline phosphatase, EC 3.1.4.4
   H2O + phosphatidylcholine -> H+ + choline + phosphatidate(2-)  (Golgi apparatus)
   Genes: PLD1 [HGNC:9067]
   Evidence: PMID 11481335, 8530346

52. RE3301, EC 3.1.4.4
   H2O + phosphatidyl-L-serine(1-) <-> H+ + phosphatidate(2-) + L-serine  (Golgi apparatus)
   Genes: PLD1 [HGNC:9067]
   Evidence: PMID 11182251

53. phosphatidylethanolamine N-methyltransferase, EC 2.1.1.17
   3 S-adenosyl-L-methionine + phosphatidylethanolamine -> 3 S-adenosyl-L-homocysteine + 3 H+ + phosphatidylcholine  (endoplasmic reticulum)
   Genes: PEMT [HGNC:8830]
   Evidence: PMID 9989271
   Note: for human Catalyzes three sequential methylation of phosphatidylethanolamine (PE) by AdoMet, thus producing phosphatidylcholine (PC). [Swiss-Prot] NJ

54. choline phosphatase, EC 3.1.4.4
   H2O + phosphatidylcholine -> H+ + choline + phosphatidate(2-)  (endoplasmic reticulum)
   Genes: PLD1 [HGNC:9067]
   Evidence: PMID 11481335, 8530346

55. RE3301, EC 3.1.4.4
   H2O + phosphatidyl-L-serine(1-) <-> H+ + phosphatidate(2-) + L-serine  (endoplasmic reticulum)
   Genes: PLD1 [HGNC:9067]
   Evidence: PMID 11182251

56. phospholipase A2, EC 3.1.1.4
   H2O + phosphatidylcholine -> H+ + 1-lysophosphatidylcholine + fatty acid anion  (extracellular space)
   Genes: PLA2G2E [HGNC:13414] or PLA2G12A [HGNC:18554] or PLA2G2F [HGNC:30040] or PLA2G10 [HGNC:9029] or PLA2G1B [HGNC:9030] or PLA2G2A [HGNC:9031] or PLA2G2D [HGNC:9033] or PLA2G5 [HGNC:9038]
   Evidence: PMID 10455175, 10681567, 11031251, 11112443, 8300559, 9188469, 9272153, 9886417
   Note: phosphatidyl choline degradation NJ

57. Phosphatidylserine decarboxylase, EC 4.1.1.65
   H+ + phosphatidyl-L-serine(1-) -> CO2 + phosphatidylethanolamine  (mitochondrion)
   Genes: PISD [HGNC:8999]
   Evidence: PMID 15052331, 9370338
   Note: modified from TV version for hs NJ

58. phosphatidylethanolamine N-methyltransferase, EC 2.1.1.17
   3 S-adenosyl-L-methionine + phosphatidylethanolamine -> 3 H+ + 3 S-adenosyl-L-homocysteine + phosphatidylcholine  (mitochondrion)
   Genes: PEMT [HGNC:8830]
   Evidence: PMID 9989271
   Note: for human Catalyzes three sequential methylation of phosphatidylethanolamine (PE) by AdoMet, thus producing phosphatidylcholine (PC). [Swiss-prot] NJ

59. choline phosphatase, EC 3.1.4.4
   H2O + phosphatidylcholine -> H+ + phosphatidate(2-) + choline  (mitochondrion)
   Genes: PLD1 [HGNC:9067]
   Evidence: PMID 11481335, 8530346

60. phosphatidate cytidylyltransferase, EC 2.7.7.41
   H+ + CTP(4-) + phosphatidate(2-) -> diphosphate(3-) + CDP-diacylglycerol(2-)  (mitochondrion)
   Genes: CDS1 [HGNC:1800] or CDS2 [HGNC:1801]
   Note: inner mitochondrial membrane NJ

61. RE0066, EC 2.1.1.17
   S-adenosyl-L-methionine + phosphatidyl-N-methylethanolamine -> H+ + S-adenosyl-L-homocysteine + phosphatidyl-N,N-dimethylethanolamine  (cytoplasm)
   Evidence: PMID 12431977
   Note: IT - BiGG equivalent to C04308 is ptd2meeta_SC which has a yeast specific formula

62. RE3511, EC 2.1.1.17
   S-adenosyl-L-methionine + phosphatidyl-N,N-dimethylethanolamine -> S-adenosyl-L-homocysteine + phosphatidylcholine + H+  (cytoplasm)
   Evidence: PMID 12431977
   Note: IT - BiGG equivalent to C04308 is ptd2meeta_SC which has a yeast specific formula

63. RE0066, EC 2.1.1.17
   S-adenosyl-L-methionine + phosphatidyl-N-methylethanolamine -> H+ + S-adenosyl-L-homocysteine + phosphatidyl-N,N-dimethylethanolamine  (mitochondrion)
   Genes: PEMT [HGNC:8830]
   Evidence: PMID 12431977
   Note: IT - BiGG equivalent to C04308 is ptd2meeta_SC which has a yeast specific formula

64. RE3511, EC 2.1.1.17
   S-adenosyl-L-methionine + phosphatidyl-N,N-dimethylethanolamine -> S-adenosyl-L-homocysteine + phosphatidylcholine + H+  (mitochondrion)
   Genes: PEMT [HGNC:8830]
   Evidence: PMID 12431977
   Note: IT - BiGG equivalent to C04308 is ptd2meeta_SC which has a yeast specific formula

65. RE0066, EC 2.1.1.17
   S-adenosyl-L-methionine + phosphatidyl-N-methylethanolamine -> S-adenosyl-L-homocysteine + H+ + phosphatidyl-N,N-dimethylethanolamine  (endoplasmic reticulum)
   Genes: PEMT [HGNC:8830]
   Evidence: PMID 12431977
   Note: IT - BiGG equivalent to C04308 is ptd2meeta_SC which has a yeast specific formula

66. RE3511, EC 2.1.1.17
   S-adenosyl-L-methionine + phosphatidyl-N,N-dimethylethanolamine -> S-adenosyl-L-homocysteine + phosphatidylcholine + H+  (endoplasmic reticulum)
   Genes: PEMT [HGNC:8830]
   Evidence: PMID 12431977
   Note: IT - BiGG equivalent to C04308 is ptd2meeta_SC which has a yeast specific formula